trichostatin A (part 13 of 20)
Homo sapiens, Comparative Toxicogenomics Database, MeSH C012589

- [NOG protein co-treated with trichostatin A co-treated with dorsomorphin co-treated with 4-(5-benzo(1,3)dioxol-5-yl-4-pyridin-2-yl-1H-imidazol-2-yl)benzamide] results in decreased expression of NOVA1 mRNA (PMID 27188386)
- [NOG protein co-treated with trichostatin A co-treated with dorsomorphin co-treated with 4-(5-benzo(1,3)dioxol-5-yl-4-pyridin-2-yl-1H-imidazol-2-yl)benzamide] results in decreased expression of NPY2R mRNA (PMID 27188386)
- [NOG protein co-treated with trichostatin A co-treated with dorsomorphin co-treated with 4-(5-benzo(1,3)dioxol-5-yl-4-pyridin-2-yl-1H-imidazol-2-yl)benzamide] results in decreased expression of NR1D2 mRNA (PMID 27188386)
- [NOG protein co-treated with trichostatin A co-treated with dorsomorphin co-treated with 4-(5-benzo(1,3)dioxol-5-yl-4-pyridin-2-yl-1H-imidazol-2-yl)benzamide] results in decreased expression of NR2C1 mRNA (PMID 27188386)
- [NOG protein co-treated with trichostatin A co-treated with dorsomorphin co-treated with 4-(5-benzo(1,3)dioxol-5-yl-4-pyridin-2-yl-1H-imidazol-2-yl)benzamide] results in decreased expression of NR2C2 mRNA (PMID 27188386)
- [NOG protein co-treated with trichostatin A co-treated with dorsomorphin co-treated with 4-(5-benzo(1,3)dioxol-5-yl-4-pyridin-2-yl-1H-imidazol-2-yl)benzamide] results in decreased expression of NR2E1 mRNA (PMID 27188386)
- [NOG protein co-treated with trichostatin A co-treated with dorsomorphin co-treated with 4-(5-benzo(1,3)dioxol-5-yl-4-pyridin-2-yl-1H-imidazol-2-yl)benzamide] results in decreased expression of NR2F1-AS1 mRNA (PMID 27188386)
- [NOG protein co-treated with trichostatin A co-treated with dorsomorphin co-treated with 4-(5-benzo(1,3)dioxol-5-yl-4-pyridin-2-yl-1H-imidazol-2-yl)benzamide] results in decreased expression of NR2F2 mRNA (PMID 27188386)
- [NOG protein co-treated with trichostatin A co-treated with dorsomorphin co-treated with 4-(5-benzo(1,3)dioxol-5-yl-4-pyridin-2-yl-1H-imidazol-2-yl)benzamide] results in decreased expression of NRG1 mRNA (PMID 27188386)
- [NOG protein co-treated with trichostatin A co-treated with dorsomorphin co-treated with 4-(5-benzo(1,3)dioxol-5-yl-4-pyridin-2-yl-1H-imidazol-2-yl)benzamide] results in decreased expression of NRIP3 mRNA (PMID 27188386)
- [NOG protein co-treated with trichostatin A co-treated with dorsomorphin co-treated with 4-(5-benzo(1,3)dioxol-5-yl-4-pyridin-2-yl-1H-imidazol-2-yl)benzamide] results in decreased expression of NRTN mRNA (PMID 27188386)
- [NOG protein co-treated with trichostatin A co-treated with dorsomorphin co-treated with 4-(5-benzo(1,3)dioxol-5-yl-4-pyridin-2-yl-1H-imidazol-2-yl)benzamide] results in decreased expression of NRXN2 mRNA (PMID 27188386)
- [NOG protein co-treated with trichostatin A co-treated with dorsomorphin co-treated with 4-(5-benzo(1,3)dioxol-5-yl-4-pyridin-2-yl-1H-imidazol-2-yl)benzamide] results in decreased expression of NSD2 mRNA (PMID 27188386)
- [NOG protein co-treated with trichostatin A co-treated with dorsomorphin co-treated with 4-(5-benzo(1,3)dioxol-5-yl-4-pyridin-2-yl-1H-imidazol-2-yl)benzamide] results in decreased expression of NSUN7 mRNA (PMID 27188386)
- [NOG protein co-treated with trichostatin A co-treated with dorsomorphin co-treated with 4-(5-benzo(1,3)dioxol-5-yl-4-pyridin-2-yl-1H-imidazol-2-yl)benzamide] results in decreased expression of NT5DC1 mRNA (PMID 27188386)
- [NOG protein co-treated with trichostatin A co-treated with dorsomorphin co-treated with 4-(5-benzo(1,3)dioxol-5-yl-4-pyridin-2-yl-1H-imidazol-2-yl)benzamide] results in decreased expression of NTN4 mRNA (PMID 27188386)
- [NOG protein co-treated with trichostatin A co-treated with dorsomorphin co-treated with 4-(5-benzo(1,3)dioxol-5-yl-4-pyridin-2-yl-1H-imidazol-2-yl)benzamide] results in decreased expression of NUCB2 mRNA (PMID 27188386)
- [NOG protein co-treated with trichostatin A co-treated with dorsomorphin co-treated with 4-(5-benzo(1,3)dioxol-5-yl-4-pyridin-2-yl-1H-imidazol-2-yl)benzamide] results in decreased expression of NUDCD1 mRNA (PMID 27188386)
- [NOG protein co-treated with trichostatin A co-treated with dorsomorphin co-treated with 4-(5-benzo(1,3)dioxol-5-yl-4-pyridin-2-yl-1H-imidazol-2-yl)benzamide] results in decreased expression of NUDT12 mRNA (PMID 27188386)
- [NOG protein co-treated with trichostatin A co-treated with dorsomorphin co-treated with 4-(5-benzo(1,3)dioxol-5-yl-4-pyridin-2-yl-1H-imidazol-2-yl)benzamide] results in decreased expression of NUDT21 mRNA (PMID 27188386)
- [NOG protein co-treated with trichostatin A co-treated with dorsomorphin co-treated with 4-(5-benzo(1,3)dioxol-5-yl-4-pyridin-2-yl-1H-imidazol-2-yl)benzamide] results in decreased expression of NUDT5 mRNA (PMID 27188386)
- [NOG protein co-treated with trichostatin A co-treated with dorsomorphin co-treated with 4-(5-benzo(1,3)dioxol-5-yl-4-pyridin-2-yl-1H-imidazol-2-yl)benzamide] results in decreased expression of NUDT7 mRNA (PMID 27188386)
- [NOG protein co-treated with trichostatin A co-treated with dorsomorphin co-treated with 4-(5-benzo(1,3)dioxol-5-yl-4-pyridin-2-yl-1H-imidazol-2-yl)benzamide] results in decreased expression of NUP210 mRNA (PMID 27188386)
- [NOG protein co-treated with trichostatin A co-treated with dorsomorphin co-treated with 4-(5-benzo(1,3)dioxol-5-yl-4-pyridin-2-yl-1H-imidazol-2-yl)benzamide] results in decreased expression of NUP58 mRNA (PMID 27188386)
- [NOG protein co-treated with trichostatin A co-treated with dorsomorphin co-treated with 4-(5-benzo(1,3)dioxol-5-yl-4-pyridin-2-yl-1H-imidazol-2-yl)benzamide] results in decreased expression of NXPE3 mRNA (PMID 27188386)
- [NOG protein co-treated with trichostatin A co-treated with dorsomorphin co-treated with 4-(5-benzo(1,3)dioxol-5-yl-4-pyridin-2-yl-1H-imidazol-2-yl)benzamide] results in decreased expression of NXT2 mRNA (PMID 27188386)
- [NOG protein co-treated with trichostatin A co-treated with dorsomorphin co-treated with 4-(5-benzo(1,3)dioxol-5-yl-4-pyridin-2-yl-1H-imidazol-2-yl)benzamide] results in decreased expression of OLA1 mRNA (PMID 27188386)
- [NOG protein co-treated with trichostatin A co-treated with dorsomorphin co-treated with 4-(5-benzo(1,3)dioxol-5-yl-4-pyridin-2-yl-1H-imidazol-2-yl)benzamide] results in decreased expression of OPRK1 mRNA (PMID 27188386)
- [NOG protein co-treated with trichostatin A co-treated with dorsomorphin co-treated with 4-(5-benzo(1,3)dioxol-5-yl-4-pyridin-2-yl-1H-imidazol-2-yl)benzamide] results in decreased expression of ORAI2 mRNA (PMID 27188386)
- [NOG protein co-treated with trichostatin A co-treated with dorsomorphin co-treated with 4-(5-benzo(1,3)dioxol-5-yl-4-pyridin-2-yl-1H-imidazol-2-yl)benzamide] results in decreased expression of OSBPL2 mRNA (PMID 27188386)
- [NOG protein co-treated with trichostatin A co-treated with dorsomorphin co-treated with 4-(5-benzo(1,3)dioxol-5-yl-4-pyridin-2-yl-1H-imidazol-2-yl)benzamide] results in decreased expression of OSBPL6 mRNA (PMID 27188386)
- [NOG protein co-treated with trichostatin A co-treated with dorsomorphin co-treated with 4-(5-benzo(1,3)dioxol-5-yl-4-pyridin-2-yl-1H-imidazol-2-yl)benzamide] results in decreased expression of OTUD4 mRNA (PMID 27188386)
- [NOG protein co-treated with trichostatin A co-treated with dorsomorphin co-treated with 4-(5-benzo(1,3)dioxol-5-yl-4-pyridin-2-yl-1H-imidazol-2-yl)benzamide] results in decreased expression of OTX2 mRNA (PMID 27188386)
- [NOG protein co-treated with trichostatin A co-treated with dorsomorphin co-treated with 4-(5-benzo(1,3)dioxol-5-yl-4-pyridin-2-yl-1H-imidazol-2-yl)benzamide] results in decreased expression of PAFAH1B1 mRNA (PMID 27188386)
- [NOG protein co-treated with trichostatin A co-treated with dorsomorphin co-treated with 4-(5-benzo(1,3)dioxol-5-yl-4-pyridin-2-yl-1H-imidazol-2-yl)benzamide] results in decreased expression of PAIP1 mRNA (PMID 27188386)
- [NOG protein co-treated with trichostatin A co-treated with dorsomorphin co-treated with 4-(5-benzo(1,3)dioxol-5-yl-4-pyridin-2-yl-1H-imidazol-2-yl)benzamide] results in decreased expression of PAK3 mRNA (PMID 27188386)
- [NOG protein co-treated with trichostatin A co-treated with dorsomorphin co-treated with 4-(5-benzo(1,3)dioxol-5-yl-4-pyridin-2-yl-1H-imidazol-2-yl)benzamide] results in decreased expression of PALLD mRNA (PMID 27188386)
- [NOG protein co-treated with trichostatin A co-treated with dorsomorphin co-treated with 4-(5-benzo(1,3)dioxol-5-yl-4-pyridin-2-yl-1H-imidazol-2-yl)benzamide] results in decreased expression of PALS1 mRNA (PMID 27188386)
- [NOG protein co-treated with trichostatin A co-treated with dorsomorphin co-treated with 4-(5-benzo(1,3)dioxol-5-yl-4-pyridin-2-yl-1H-imidazol-2-yl)benzamide] results in decreased expression of PAMR1 mRNA (PMID 27188386)
- [NOG protein co-treated with trichostatin A co-treated with dorsomorphin co-treated with 4-(5-benzo(1,3)dioxol-5-yl-4-pyridin-2-yl-1H-imidazol-2-yl)benzamide] results in decreased expression of PAN3-AS1 mRNA (PMID 27188386)
- [NOG protein co-treated with trichostatin A co-treated with dorsomorphin co-treated with 4-(5-benzo(1,3)dioxol-5-yl-4-pyridin-2-yl-1H-imidazol-2-yl)benzamide] results in decreased expression of PAPLN mRNA (PMID 27188386)
- [NOG protein co-treated with trichostatin A co-treated with dorsomorphin co-treated with 4-(5-benzo(1,3)dioxol-5-yl-4-pyridin-2-yl-1H-imidazol-2-yl)benzamide] results in decreased expression of PAPOLA mRNA (PMID 27188386)
- [NOG protein co-treated with trichostatin A co-treated with dorsomorphin co-treated with 4-(5-benzo(1,3)dioxol-5-yl-4-pyridin-2-yl-1H-imidazol-2-yl)benzamide] results in decreased expression of PAPSS2 mRNA (PMID 27188386)
- [NOG protein co-treated with trichostatin A co-treated with dorsomorphin co-treated with 4-(5-benzo(1,3)dioxol-5-yl-4-pyridin-2-yl-1H-imidazol-2-yl)benzamide] results in decreased expression of PAQR9 mRNA (PMID 27188386)
- [NOG protein co-treated with trichostatin A co-treated with dorsomorphin co-treated with 4-(5-benzo(1,3)dioxol-5-yl-4-pyridin-2-yl-1H-imidazol-2-yl)benzamide] results in decreased expression of PARD6B mRNA (PMID 27188386)
- [NOG protein co-treated with trichostatin A co-treated with dorsomorphin co-treated with 4-(5-benzo(1,3)dioxol-5-yl-4-pyridin-2-yl-1H-imidazol-2-yl)benzamide] results in decreased expression of PARP8 mRNA (PMID 27188386)
- [NOG protein co-treated with trichostatin A co-treated with dorsomorphin co-treated with 4-(5-benzo(1,3)dioxol-5-yl-4-pyridin-2-yl-1H-imidazol-2-yl)benzamide] results in decreased expression of PATZ1 mRNA (PMID 27188386)
- [NOG protein co-treated with trichostatin A co-treated with dorsomorphin co-treated with 4-(5-benzo(1,3)dioxol-5-yl-4-pyridin-2-yl-1H-imidazol-2-yl)benzamide] results in decreased expression of PAX6 mRNA (PMID 27188386)
- [NOG protein co-treated with trichostatin A co-treated with dorsomorphin co-treated with 4-(5-benzo(1,3)dioxol-5-yl-4-pyridin-2-yl-1H-imidazol-2-yl)benzamide] results in decreased expression of PAXIP1-DT mRNA (PMID 27188386)
- [NOG protein co-treated with trichostatin A co-treated with dorsomorphin co-treated with 4-(5-benzo(1,3)dioxol-5-yl-4-pyridin-2-yl-1H-imidazol-2-yl)benzamide] results in decreased expression of PCBD1 mRNA (PMID 27188386)
- [NOG protein co-treated with trichostatin A co-treated with dorsomorphin co-treated with 4-(5-benzo(1,3)dioxol-5-yl-4-pyridin-2-yl-1H-imidazol-2-yl)benzamide] results in decreased expression of PCDH18 mRNA (PMID 27188386)
- [NOG protein co-treated with trichostatin A co-treated with dorsomorphin co-treated with 4-(5-benzo(1,3)dioxol-5-yl-4-pyridin-2-yl-1H-imidazol-2-yl)benzamide] results in decreased expression of PCDH19 mRNA (PMID 27188386)
- [NOG protein co-treated with trichostatin A co-treated with dorsomorphin co-treated with 4-(5-benzo(1,3)dioxol-5-yl-4-pyridin-2-yl-1H-imidazol-2-yl)benzamide] results in decreased expression of PCDHB10 mRNA (PMID 27188386)
- [NOG protein co-treated with trichostatin A co-treated with dorsomorphin co-treated with 4-(5-benzo(1,3)dioxol-5-yl-4-pyridin-2-yl-1H-imidazol-2-yl)benzamide] results in decreased expression of PCDHB14 mRNA (PMID 27188386)
- [NOG protein co-treated with trichostatin A co-treated with dorsomorphin co-treated with 4-(5-benzo(1,3)dioxol-5-yl-4-pyridin-2-yl-1H-imidazol-2-yl)benzamide] results in decreased expression of PCDHB16 mRNA (PMID 27188386)
- [NOG protein co-treated with trichostatin A co-treated with dorsomorphin co-treated with 4-(5-benzo(1,3)dioxol-5-yl-4-pyridin-2-yl-1H-imidazol-2-yl)benzamide] results in decreased expression of PCDHB7 mRNA (PMID 27188386)
- [NOG protein co-treated with trichostatin A co-treated with dorsomorphin co-treated with 4-(5-benzo(1,3)dioxol-5-yl-4-pyridin-2-yl-1H-imidazol-2-yl)benzamide] results in decreased expression of PCM1 mRNA (PMID 27188386)
- [NOG protein co-treated with trichostatin A co-treated with dorsomorphin co-treated with 4-(5-benzo(1,3)dioxol-5-yl-4-pyridin-2-yl-1H-imidazol-2-yl)benzamide] results in decreased expression of PCMTD1 mRNA (PMID 27188386)
- [NOG protein co-treated with trichostatin A co-treated with dorsomorphin co-treated with 4-(5-benzo(1,3)dioxol-5-yl-4-pyridin-2-yl-1H-imidazol-2-yl)benzamide] results in decreased expression of PCSK5 mRNA (PMID 27188386)
- [NOG protein co-treated with trichostatin A co-treated with dorsomorphin co-treated with 4-(5-benzo(1,3)dioxol-5-yl-4-pyridin-2-yl-1H-imidazol-2-yl)benzamide] results in decreased expression of PDE10A mRNA (PMID 27188386)
- [NOG protein co-treated with trichostatin A co-treated with dorsomorphin co-treated with 4-(5-benzo(1,3)dioxol-5-yl-4-pyridin-2-yl-1H-imidazol-2-yl)benzamide] results in decreased expression of PDE7A mRNA (PMID 27188386)
- [NOG protein co-treated with trichostatin A co-treated with dorsomorphin co-treated with 4-(5-benzo(1,3)dioxol-5-yl-4-pyridin-2-yl-1H-imidazol-2-yl)benzamide] results in decreased expression of PDE9A mRNA (PMID 27188386)
- [NOG protein co-treated with trichostatin A co-treated with dorsomorphin co-treated with 4-(5-benzo(1,3)dioxol-5-yl-4-pyridin-2-yl-1H-imidazol-2-yl)benzamide] results in decreased expression of PDLIM5 mRNA (PMID 27188386)
- [NOG protein co-treated with trichostatin A co-treated with dorsomorphin co-treated with 4-(5-benzo(1,3)dioxol-5-yl-4-pyridin-2-yl-1H-imidazol-2-yl)benzamide] results in decreased expression of PDP1 mRNA (PMID 27188386)
- [NOG protein co-treated with trichostatin A co-treated with dorsomorphin co-treated with 4-(5-benzo(1,3)dioxol-5-yl-4-pyridin-2-yl-1H-imidazol-2-yl)benzamide] results in decreased expression of PDS5A mRNA (PMID 27188386)
- [NOG protein co-treated with trichostatin A co-treated with dorsomorphin co-treated with 4-(5-benzo(1,3)dioxol-5-yl-4-pyridin-2-yl-1H-imidazol-2-yl)benzamide] results in decreased expression of PEX13 mRNA (PMID 27188386)
- [NOG protein co-treated with trichostatin A co-treated with dorsomorphin co-treated with 4-(5-benzo(1,3)dioxol-5-yl-4-pyridin-2-yl-1H-imidazol-2-yl)benzamide] results in decreased expression of PEX2 mRNA (PMID 27188386)
- [NOG protein co-treated with trichostatin A co-treated with dorsomorphin co-treated with 4-(5-benzo(1,3)dioxol-5-yl-4-pyridin-2-yl-1H-imidazol-2-yl)benzamide] results in decreased expression of PEX39 mRNA (PMID 27188386)
- [NOG protein co-treated with trichostatin A co-treated with dorsomorphin co-treated with 4-(5-benzo(1,3)dioxol-5-yl-4-pyridin-2-yl-1H-imidazol-2-yl)benzamide] results in decreased expression of PGAP1 mRNA (PMID 27188386)
- [NOG protein co-treated with trichostatin A co-treated with dorsomorphin co-treated with 4-(5-benzo(1,3)dioxol-5-yl-4-pyridin-2-yl-1H-imidazol-2-yl)benzamide] results in decreased expression of PGRMC2 mRNA (PMID 27188386)
- [NOG protein co-treated with trichostatin A co-treated with dorsomorphin co-treated with 4-(5-benzo(1,3)dioxol-5-yl-4-pyridin-2-yl-1H-imidazol-2-yl)benzamide] results in decreased expression of PHACTR2 mRNA (PMID 27188386)
- [NOG protein co-treated with trichostatin A co-treated with dorsomorphin co-treated with 4-(5-benzo(1,3)dioxol-5-yl-4-pyridin-2-yl-1H-imidazol-2-yl)benzamide] results in decreased expression of PHF13 mRNA (PMID 27188386)
- [NOG protein co-treated with trichostatin A co-treated with dorsomorphin co-treated with 4-(5-benzo(1,3)dioxol-5-yl-4-pyridin-2-yl-1H-imidazol-2-yl)benzamide] results in decreased expression of PHF20L1 mRNA (PMID 27188386)
- [NOG protein co-treated with trichostatin A co-treated with dorsomorphin co-treated with 4-(5-benzo(1,3)dioxol-5-yl-4-pyridin-2-yl-1H-imidazol-2-yl)benzamide] results in decreased expression of PHF3 mRNA (PMID 27188386)
- [NOG protein co-treated with trichostatin A co-treated with dorsomorphin co-treated with 4-(5-benzo(1,3)dioxol-5-yl-4-pyridin-2-yl-1H-imidazol-2-yl)benzamide] results in decreased expression of PHF6 mRNA (PMID 27188386)
- [NOG protein co-treated with trichostatin A co-treated with dorsomorphin co-treated with 4-(5-benzo(1,3)dioxol-5-yl-4-pyridin-2-yl-1H-imidazol-2-yl)benzamide] results in decreased expression of PHOSPHO2 mRNA (PMID 27188386)
- [NOG protein co-treated with trichostatin A co-treated with dorsomorphin co-treated with 4-(5-benzo(1,3)dioxol-5-yl-4-pyridin-2-yl-1H-imidazol-2-yl)benzamide] results in decreased expression of PHYH mRNA (PMID 27188386)
- [NOG protein co-treated with trichostatin A co-treated with dorsomorphin co-treated with 4-(5-benzo(1,3)dioxol-5-yl-4-pyridin-2-yl-1H-imidazol-2-yl)benzamide] results in decreased expression of PIAS1 mRNA (PMID 27188386)
- [NOG protein co-treated with trichostatin A co-treated with dorsomorphin co-treated with 4-(5-benzo(1,3)dioxol-5-yl-4-pyridin-2-yl-1H-imidazol-2-yl)benzamide] results in decreased expression of PIP5K1B mRNA (PMID 27188386)
- [NOG protein co-treated with trichostatin A co-treated with dorsomorphin co-treated with 4-(5-benzo(1,3)dioxol-5-yl-4-pyridin-2-yl-1H-imidazol-2-yl)benzamide] results in decreased expression of PITPNC1 mRNA (PMID 27188386)
- [NOG protein co-treated with trichostatin A co-treated with dorsomorphin co-treated with 4-(5-benzo(1,3)dioxol-5-yl-4-pyridin-2-yl-1H-imidazol-2-yl)benzamide] results in decreased expression of PITPNM3 mRNA (PMID 27188386)
- [NOG protein co-treated with trichostatin A co-treated with dorsomorphin co-treated with 4-(5-benzo(1,3)dioxol-5-yl-4-pyridin-2-yl-1H-imidazol-2-yl)benzamide] results in decreased expression of PKIA mRNA (PMID 27188386)
- [NOG protein co-treated with trichostatin A co-treated with dorsomorphin co-treated with 4-(5-benzo(1,3)dioxol-5-yl-4-pyridin-2-yl-1H-imidazol-2-yl)benzamide] results in decreased expression of PLAGL1 mRNA (PMID 27188386)
- [NOG protein co-treated with trichostatin A co-treated with dorsomorphin co-treated with 4-(5-benzo(1,3)dioxol-5-yl-4-pyridin-2-yl-1H-imidazol-2-yl)benzamide] results in decreased expression of PLAGL2 mRNA (PMID 27188386)
- [NOG protein co-treated with trichostatin A co-treated with dorsomorphin co-treated with 4-(5-benzo(1,3)dioxol-5-yl-4-pyridin-2-yl-1H-imidazol-2-yl)benzamide] results in decreased expression of PLCH1 mRNA (PMID 27188386)
- [NOG protein co-treated with trichostatin A co-treated with dorsomorphin co-treated with 4-(5-benzo(1,3)dioxol-5-yl-4-pyridin-2-yl-1H-imidazol-2-yl)benzamide] results in decreased expression of PLCXD2 mRNA (PMID 27188386)
- [NOG protein co-treated with trichostatin A co-treated with dorsomorphin co-treated with 4-(5-benzo(1,3)dioxol-5-yl-4-pyridin-2-yl-1H-imidazol-2-yl)benzamide] results in decreased expression of PLEKHA1 mRNA (PMID 27188386)
- [NOG protein co-treated with trichostatin A co-treated with dorsomorphin co-treated with 4-(5-benzo(1,3)dioxol-5-yl-4-pyridin-2-yl-1H-imidazol-2-yl)benzamide] results in decreased expression of PLEKHA3 mRNA (PMID 27188386)
- [NOG protein co-treated with trichostatin A co-treated with dorsomorphin co-treated with 4-(5-benzo(1,3)dioxol-5-yl-4-pyridin-2-yl-1H-imidazol-2-yl)benzamide] results in decreased expression of PLEKHG4B mRNA (PMID 27188386)
- [NOG protein co-treated with trichostatin A co-treated with dorsomorphin co-treated with 4-(5-benzo(1,3)dioxol-5-yl-4-pyridin-2-yl-1H-imidazol-2-yl)benzamide] results in decreased expression of PLPP5 mRNA (PMID 27188386)
- [NOG protein co-treated with trichostatin A co-treated with dorsomorphin co-treated with 4-(5-benzo(1,3)dioxol-5-yl-4-pyridin-2-yl-1H-imidazol-2-yl)benzamide] results in decreased expression of PLXDC2 mRNA (PMID 27188386)
- [NOG protein co-treated with trichostatin A co-treated with dorsomorphin co-treated with 4-(5-benzo(1,3)dioxol-5-yl-4-pyridin-2-yl-1H-imidazol-2-yl)benzamide] results in decreased expression of PLXNC1 mRNA (PMID 27188386)
- [NOG protein co-treated with trichostatin A co-treated with dorsomorphin co-treated with 4-(5-benzo(1,3)dioxol-5-yl-4-pyridin-2-yl-1H-imidazol-2-yl)benzamide] results in decreased expression of PM20D2 mRNA (PMID 27188386)
- [NOG protein co-treated with trichostatin A co-treated with dorsomorphin co-treated with 4-(5-benzo(1,3)dioxol-5-yl-4-pyridin-2-yl-1H-imidazol-2-yl)benzamide] results in decreased expression of PMEL mRNA (PMID 27188386)
- [NOG protein co-treated with trichostatin A co-treated with dorsomorphin co-treated with 4-(5-benzo(1,3)dioxol-5-yl-4-pyridin-2-yl-1H-imidazol-2-yl)benzamide] results in decreased expression of PNCK mRNA (PMID 27188386)
- [NOG protein co-treated with trichostatin A co-treated with dorsomorphin co-treated with 4-(5-benzo(1,3)dioxol-5-yl-4-pyridin-2-yl-1H-imidazol-2-yl)benzamide] results in decreased expression of PNMA2 mRNA (PMID 27188386)
- [NOG protein co-treated with trichostatin A co-treated with dorsomorphin co-treated with 4-(5-benzo(1,3)dioxol-5-yl-4-pyridin-2-yl-1H-imidazol-2-yl)benzamide] results in decreased expression of PNMA8A mRNA (PMID 27188386)
- [NOG protein co-treated with trichostatin A co-treated with dorsomorphin co-treated with 4-(5-benzo(1,3)dioxol-5-yl-4-pyridin-2-yl-1H-imidazol-2-yl)benzamide] results in decreased expression of POPDC3 mRNA (PMID 27188386)
- [NOG protein co-treated with trichostatin A co-treated with dorsomorphin co-treated with 4-(5-benzo(1,3)dioxol-5-yl-4-pyridin-2-yl-1H-imidazol-2-yl)benzamide] results in decreased expression of POU3F1 mRNA (PMID 27188386)
- [NOG protein co-treated with trichostatin A co-treated with dorsomorphin co-treated with 4-(5-benzo(1,3)dioxol-5-yl-4-pyridin-2-yl-1H-imidazol-2-yl)benzamide] results in decreased expression of POU3F2 mRNA (PMID 27188386)
- [NOG protein co-treated with trichostatin A co-treated with dorsomorphin co-treated with 4-(5-benzo(1,3)dioxol-5-yl-4-pyridin-2-yl-1H-imidazol-2-yl)benzamide] results in decreased expression of PPM1A mRNA (PMID 27188386)
- [NOG protein co-treated with trichostatin A co-treated with dorsomorphin co-treated with 4-(5-benzo(1,3)dioxol-5-yl-4-pyridin-2-yl-1H-imidazol-2-yl)benzamide] results in decreased expression of PPP1R9A mRNA (PMID 27188386)
- [NOG protein co-treated with trichostatin A co-treated with dorsomorphin co-treated with 4-(5-benzo(1,3)dioxol-5-yl-4-pyridin-2-yl-1H-imidazol-2-yl)benzamide] results in decreased expression of PPP2R2B mRNA (PMID 27188386)
- [NOG protein co-treated with trichostatin A co-treated with dorsomorphin co-treated with 4-(5-benzo(1,3)dioxol-5-yl-4-pyridin-2-yl-1H-imidazol-2-yl)benzamide] results in decreased expression of PPP4R3B mRNA (PMID 27188386)
- [NOG protein co-treated with trichostatin A co-treated with dorsomorphin co-treated with 4-(5-benzo(1,3)dioxol-5-yl-4-pyridin-2-yl-1H-imidazol-2-yl)benzamide] results in decreased expression of PPP4R4 mRNA (PMID 27188386)
- [NOG protein co-treated with trichostatin A co-treated with dorsomorphin co-treated with 4-(5-benzo(1,3)dioxol-5-yl-4-pyridin-2-yl-1H-imidazol-2-yl)benzamide] results in decreased expression of PRDM16 mRNA (PMID 27188386)
- [NOG protein co-treated with trichostatin A co-treated with dorsomorphin co-treated with 4-(5-benzo(1,3)dioxol-5-yl-4-pyridin-2-yl-1H-imidazol-2-yl)benzamide] results in decreased expression of PRDM2 mRNA (PMID 27188386)
- [NOG protein co-treated with trichostatin A co-treated with dorsomorphin co-treated with 4-(5-benzo(1,3)dioxol-5-yl-4-pyridin-2-yl-1H-imidazol-2-yl)benzamide] results in decreased expression of PRICKLE1 mRNA (PMID 27188386)
- [NOG protein co-treated with trichostatin A co-treated with dorsomorphin co-treated with 4-(5-benzo(1,3)dioxol-5-yl-4-pyridin-2-yl-1H-imidazol-2-yl)benzamide] results in decreased expression of PRKACB mRNA (PMID 27188386)
- [NOG protein co-treated with trichostatin A co-treated with dorsomorphin co-treated with 4-(5-benzo(1,3)dioxol-5-yl-4-pyridin-2-yl-1H-imidazol-2-yl)benzamide] results in decreased expression of PROK2 mRNA (PMID 27188386)
- [NOG protein co-treated with trichostatin A co-treated with dorsomorphin co-treated with 4-(5-benzo(1,3)dioxol-5-yl-4-pyridin-2-yl-1H-imidazol-2-yl)benzamide] results in decreased expression of PRORSD1P mRNA (PMID 27188386)
- [NOG protein co-treated with trichostatin A co-treated with dorsomorphin co-treated with 4-(5-benzo(1,3)dioxol-5-yl-4-pyridin-2-yl-1H-imidazol-2-yl)benzamide] results in decreased expression of PRR14L mRNA (PMID 27188386)
- [NOG protein co-treated with trichostatin A co-treated with dorsomorphin co-treated with 4-(5-benzo(1,3)dioxol-5-yl-4-pyridin-2-yl-1H-imidazol-2-yl)benzamide] results in decreased expression of PRRC2C mRNA (PMID 27188386)
- [NOG protein co-treated with trichostatin A co-treated with dorsomorphin co-treated with 4-(5-benzo(1,3)dioxol-5-yl-4-pyridin-2-yl-1H-imidazol-2-yl)benzamide] results in decreased expression of PRRT2 mRNA (PMID 27188386)
- [NOG protein co-treated with trichostatin A co-treated with dorsomorphin co-treated with 4-(5-benzo(1,3)dioxol-5-yl-4-pyridin-2-yl-1H-imidazol-2-yl)benzamide] results in decreased expression of PRSS23 mRNA (PMID 27188386)
- [NOG protein co-treated with trichostatin A co-treated with dorsomorphin co-treated with 4-(5-benzo(1,3)dioxol-5-yl-4-pyridin-2-yl-1H-imidazol-2-yl)benzamide] results in decreased expression of PRUNE2 mRNA (PMID 27188386)
- [NOG protein co-treated with trichostatin A co-treated with dorsomorphin co-treated with 4-(5-benzo(1,3)dioxol-5-yl-4-pyridin-2-yl-1H-imidazol-2-yl)benzamide] results in decreased expression of PRXL2A mRNA (PMID 27188386)
- [NOG protein co-treated with trichostatin A co-treated with dorsomorphin co-treated with 4-(5-benzo(1,3)dioxol-5-yl-4-pyridin-2-yl-1H-imidazol-2-yl)benzamide] results in decreased expression of PSTK mRNA (PMID 27188386)
- [NOG protein co-treated with trichostatin A co-treated with dorsomorphin co-treated with 4-(5-benzo(1,3)dioxol-5-yl-4-pyridin-2-yl-1H-imidazol-2-yl)benzamide] results in decreased expression of PTAR1 mRNA (PMID 27188386)
- [NOG protein co-treated with trichostatin A co-treated with dorsomorphin co-treated with 4-(5-benzo(1,3)dioxol-5-yl-4-pyridin-2-yl-1H-imidazol-2-yl)benzamide] results in decreased expression of PTCH1 mRNA (PMID 27188386)
- [NOG protein co-treated with trichostatin A co-treated with dorsomorphin co-treated with 4-(5-benzo(1,3)dioxol-5-yl-4-pyridin-2-yl-1H-imidazol-2-yl)benzamide] results in decreased expression of PTGR2 mRNA (PMID 27188386)
- [NOG protein co-treated with trichostatin A co-treated with dorsomorphin co-treated with 4-(5-benzo(1,3)dioxol-5-yl-4-pyridin-2-yl-1H-imidazol-2-yl)benzamide] results in decreased expression of PTGR3 mRNA (PMID 27188386)
- [NOG protein co-treated with trichostatin A co-treated with dorsomorphin co-treated with 4-(5-benzo(1,3)dioxol-5-yl-4-pyridin-2-yl-1H-imidazol-2-yl)benzamide] results in decreased expression of PTPN12 mRNA (PMID 27188386)
- [NOG protein co-treated with trichostatin A co-treated with dorsomorphin co-treated with 4-(5-benzo(1,3)dioxol-5-yl-4-pyridin-2-yl-1H-imidazol-2-yl)benzamide] results in decreased expression of PTPN13 mRNA (PMID 27188386)
- [NOG protein co-treated with trichostatin A co-treated with dorsomorphin co-treated with 4-(5-benzo(1,3)dioxol-5-yl-4-pyridin-2-yl-1H-imidazol-2-yl)benzamide] results in decreased expression of PTPN5 mRNA (PMID 27188386)
- [NOG protein co-treated with trichostatin A co-treated with dorsomorphin co-treated with 4-(5-benzo(1,3)dioxol-5-yl-4-pyridin-2-yl-1H-imidazol-2-yl)benzamide] results in decreased expression of PTPRD mRNA (PMID 27188386)
- [NOG protein co-treated with trichostatin A co-treated with dorsomorphin co-treated with 4-(5-benzo(1,3)dioxol-5-yl-4-pyridin-2-yl-1H-imidazol-2-yl)benzamide] results in decreased expression of PTPRN2 mRNA (PMID 27188386)
- [NOG protein co-treated with trichostatin A co-treated with dorsomorphin co-treated with 4-(5-benzo(1,3)dioxol-5-yl-4-pyridin-2-yl-1H-imidazol-2-yl)benzamide] results in decreased expression of PTPRS mRNA (PMID 27188386)
- [NOG protein co-treated with trichostatin A co-treated with dorsomorphin co-treated with 4-(5-benzo(1,3)dioxol-5-yl-4-pyridin-2-yl-1H-imidazol-2-yl)benzamide] results in decreased expression of PTX3 mRNA (PMID 27188386)
- [NOG protein co-treated with trichostatin A co-treated with dorsomorphin co-treated with 4-(5-benzo(1,3)dioxol-5-yl-4-pyridin-2-yl-1H-imidazol-2-yl)benzamide] results in decreased expression of PURG mRNA (PMID 27188386)
- [NOG protein co-treated with trichostatin A co-treated with dorsomorphin co-treated with 4-(5-benzo(1,3)dioxol-5-yl-4-pyridin-2-yl-1H-imidazol-2-yl)benzamide] results in decreased expression of PURPL mRNA (PMID 27188386)
- [NOG protein co-treated with trichostatin A co-treated with dorsomorphin co-treated with 4-(5-benzo(1,3)dioxol-5-yl-4-pyridin-2-yl-1H-imidazol-2-yl)benzamide] results in decreased expression of PWWP2A mRNA (PMID 27188386)
